A compound

Properties:
  Formula: C42H70O11
  Exact mass: 750.4918
  Mol weight: 751.00
  Sequence: 0 Mad  1 Ete  2 Mad  3 Mte  4 Man  5 Mad  6 Man  7 Mte  8 Mtk 9 Etn  10 Mtk  11 Mtk  12 Mte  13 Mad  14 Etn
  Type: PK
  Organism: Streptomyces albus
  Gene: salA [UP:Q84IT5]

Classification:
  Lipids > PK  Polyketides > PK09 Polyether antibiotics

The compound described above: Salinomycin
KEGG compound C15690

Comment:
  Same as: D08502

Cross-references:
  CAS: 53003-10-4
  PubChem: 47205016
  ChEBI: 80025
  KNApSAcK: C00018019
  NIKKAJI: J3.516E
